Pathway figure: Role of the adenosinergic pathway in the Glioblastoma microenvironment
Paper: Adenosinergic Pathway: A Hope in the Immunotherapy of Glioblastoma. Ketao Jin, et al. Cancers (Basel). 2021 Jan;13(2):229. PMC7826839, F1
Automatic matches of the figure's words to Homo sapiens gene names (unchecked): TAM, GSC, EGFR, APP, AHR, VIM, ADO, CTNNB1, TNF, CTLA4, LAG3, FOXP3, IL2, IL6, CCL17, SIRPA, ADA

Caption: Role of the adenosinergic pathway in the Glioblastoma microenvironment. Adenosine (ADO) is produced from ATP following the enzymatic activity of CD39 and CD73 on the glioblastoma cancer stem cells (GSCs), regulatory T cells (Tregs), tumor-associated macrophages (TAMs), and extracellular vesicles (EVs). Soluble CD73 is also involved in ADO production. ADO binds to the ADO receptors (ARs) on the GSCs and increases the proliferation, invasion, angiogenesis, metastasis, and chemoresistance. The chemoresistance is mediated by the upregulation of Mrp-1 and P-gp that extrude chemtherapeutic agents out of the cells. The GSCs invasion and metastasis are mediated by downregulation of E-cadherin and upregulation of N-cadherin, vimentin, and β-catenin that increase endothelial-mesenchymal transition (EMT). AR signaling (especially A2aR and A2bR) on natural killer (NK) cells and cytotoxic T cells (CTLs) inhibits the antitumor function of these cells by upregulating the immune checkpoints such as CTLA-4, PD-1, LAG-3, and TIM-3, as well as suppressing the release of inflammatory cytokines (IL-12, IFN-γ, TNF-α, and IL-6). The signaling of A2aR and A2bR on the Tregs and TAMs promotes the release of anti-inflammatory cytokines (IL-10, TGF-β) and the upregulation of immune checkpoints, leading to pro-tumor effects. Alternatively, ADO can be metabolized to inosine by extracellular or intracellular adenosine deaminases (ADAs), which is the basis of some therapeutic modalities. ADO. Adenosine; ARs. Adenosine receptors; ADA. Adenosine deaminase; PAP. prostatic acid phosphatase; NDPK. nucleoside diphosphate kinase; AK. Adenylate kinase; cAMP. Cyclic AMP; PKA. Protein kinase A; PKC. Protein kinase C; ERK. Extracellular signal regulated protein kinase; MAPK. Mitogen-activated protein kinase; PI3K. Phosphoinositide 3-kinase; NF B. Nuclear factor- B; NFAT. Nuclear factor of activated T-cells; PD-1. Programmed cell-death protein-1; CTLA-4. cytotoxic T-lymphocyte-associated protein-4; LAG-3. Lymphocyte activation gene-3; TIM-3. T-cell immunoglobulin and mucin domain-containing protein-3; SIRPα. Signal regulatory protein-α; PD-L1/2. PD-1 ligand 1/2; KIR. Killer immunoglobulin-like receptor; VEGF. Vascular endothelial growth factor; TNF. Tumor necrosing factor; TGF- β. Tumor growth factor-β; IFN-γ. Interferon-γ; TCR. T cell receptor; Mrp-1. multiple drug-associated protein-1; P-gp. P-glycoprotein; ENT. Equilibrative nucleoside transporter; HIF. Hypoxia-inducible factor; AHR. Aryl-hydrocarbon receptor; Cad. Cadherin; Vim. Vimentin; EMT. Endothelial-mesenchymal transition; sCD73. Soluble CD73.
